Text mining of the figure suggests these Homo sapiens genes: PPARA, NAMPT, NMRK2

Caption: Activation of the NMRK2 pathway represent a common adaptive mechanism in the failing heart where NAD+ levels are low. NAD+synthesis from NR through the NMRK2 pathway may be favored, as the NMN synthesis from NR by NMRK enzymes requires only one ATP molecule while synthesis from NAM by NAMPT requires at least three ATP equivalents.
Paper: Nicotinamide Riboside—The Current State of Research and Therapeutic Uses. Mario Mehmel, et al. Nutrients. 2020 Jun;12(6):1616. PMC7352172, F2
Pathway figure: Activation of the NMRK2 pathway represent a common adaptive mechanism in the failing heart where NAD+ levels are low
